Regulated entity: DRD3
Type: protein
Organism: Homo sapiens
Identifier: P35462
Protein name: Dopamine receptor D3

Curated causal relations that act on it:
- (8R)-7-propyl-5,6,6a,7-tetrahydro-4H-dibenzo[de,g]quinoline-13,14-diol (chemical) up-regulates the activity of DRD3 by chemical activation.
  Evidence (PMID 8301582; Cricetulus griseus, CHO cell): The most selective compound from this group were (+)butaclamol and domperidone which showed 5-fold D3 selectivity. A number of high affinity dopamine receptor agonists, including apomorphine and bromocriptine, also failed to demonstrate selectivity. In contrast, the natural ligand dopamine and the efficacious synthetic agonists quinpirole, (+)4-propyl-9-hydroxynapthoxazine (PHNO), 2-amino-6,7-dihydroxy-1,2,3,4-tetrahydronaphthalene (6,7-ADTN), 7-OH DPAT and N-0434 showed marked apparent human dopamine D3 (hD3) receptor selectivity. In the aminotetralin series, this selectivity was observed preferentially with analogs of the 6,7-rotamer compared with compounds from the 5,6-rotamer series. Functional coupling of the hD3 receptor was investigated in a number of cell lines in which the hD3 receptor was stably expressed, including CHO cells, the neuroblastoma-glioma hybrid cell line NG108-15 and a rat 1 fibroblast cell line.
- 1-phospho-alpha-D-glucuronic acid (small molecule) up-regulates the activity of DRD3 by chemical activation.
  Evidence (PMID 7576010; in vitro): The affinities of D2 receptors for agonists and antagonists were compared for receptors labeled with [1251]-7-OHPIPAT and with [*251]-NCQ-298 under conditions that promote, respectively, coupling or uncoupling of receptors to G proteins. Table 1.Similarly, the affinities of D3 receptors for quinpirole and dopamine were much higher than the affinities of D:! receptors for the agonists in the presence of Gpp(NH)p and NaCl when [1251]-NCQ-298 was used to label receptors; however, when Gpp(NH)p and NaCl were not present, and when [12sI]-7-OH-PIPAT was used, receptors bound quinpirole and dopamine with nearly equal affinities (Table 1).
- 2-N,6-N-Bis(2,3-dihydroxy-N-benzoyl)-L-serine amide (chemical) up-regulates the activity of DRD3 by chemical activation.
  Evidence (PMID 7576010; in vitro): D3 receptors have been reported, however, to have affinities nearly 100-fold higher than those of D2 receptors for some agonists, including (+/-)-7-hydroxy-n,n-dipropyl-aminotetralin (7-OH-DPAT) and quinpirole.
- 7-(dipropylamino)-5,6,7,8-tetrahydronaphthalen-2-ol (chemical) up-regulates the activity of DRD3 by chemical activation.
  Evidence (PMID 8301582; Cricetulus griseus, CHO cell): The most selective compound from this group were (+)butaclamol and domperidone which showed 5-fold D3 selectivity. A number of high affinity dopamine receptor agonists, including apomorphine and bromocriptine, also failed to demonstrate selectivity. In contrast, the natural ligand dopamine and the efficacious synthetic agonists quinpirole, (+)4-propyl-9-hydroxynapthoxazine (PHNO), 2-amino-6,7-dihydroxy-1,2,3,4-tetrahydronaphthalene (6,7-ADTN), 7-OH DPAT and N-0434 showed marked apparent human dopamine D3 (hD3) receptor selectivity. In the aminotetralin series, this selectivity was observed preferentially with analogs of the 6,7-rotamer compared with compounds from the 5,6-rotamer series. Functional coupling of the hD3 receptor was investigated in a number of cell lines in which the hD3 receptor was stably expressed, including CHO cells, the neuroblastoma-glioma hybrid cell line NG108-15 and a rat 1 fibroblast cell line.
- Isoetharine (chemical) up-regulates the activity of DRD3 by chemical activation.
  Evidence (PMID 7576010; in vitro): The affinities of D2 receptors for agonists and antagonists were compared for receptors labeled with [1251]-7-OHPIPAT and with [*251]-NCQ-298 under conditions that promote, respectively, coupling or uncoupling of receptors to G proteins. Table 1.
- apomorphine (chemical) up-regulates the activity of DRD3 by chemical activation.
  Evidence (PMID 1975644; Cricetulus griseus, CHO cell): Molecular cloning and characterization of a novel dopamine receptor (D3) as a target for neuroleptics. A dopamine receptor has been characterized which differs in its pharmacology and signalling system from the D1 or D2 receptor and represents both an autoreceptor and a postsynaptic receptor. Table1. pharmacology of D2 and D3 receptors expressed in CHO cells.
- bromocriptine (chemical) up-regulates the activity of DRD3 by chemical activation.
  Evidence (PMID 1975644; Cricetulus griseus, CHO cell): Molecular cloning and characterization of a novel dopamine receptor (D3) as a target for neuroleptics. A dopamine receptor has been characterized which differs in its pharmacology and signalling system from the D1 or D2 receptor and represents both an autoreceptor and a postsynaptic receptor. Table1. pharmacology of D2 and D3 receptors expressed in CHO cells.
  Evidence (PMID 8301582; Cricetulus griseus, CHO cell): The most selective compound from this group were (+)butaclamol and domperidone which showed 5-fold D3 selectivity. A number of high affinity dopamine receptor agonists, including apomorphine and bromocriptine, also failed to demonstrate selectivity. In contrast, the natural ligand dopamine and the efficacious synthetic agonists quinpirole, (+)4-propyl-9-hydroxynapthoxazine (PHNO), 2-amino-6,7-dihydroxy-1,2,3,4-tetrahydronaphthalene (6,7-ADTN), 7-OH DPAT and N-0434 showed marked apparent human dopamine D3 (hD3) receptor selectivity. In the aminotetralin series, this selectivity was observed preferentially with analogs of the 6,7-rotamer compared with compounds from the 5,6-rotamer series. Functional coupling of the hD3 receptor was investigated in a number of cell lines in which the hD3 receptor was stably expressed, including CHO cells, the neuroblastoma-glioma hybrid cell line NG108-15 and a rat 1 fibroblast cell line.
- dopamine (small molecule) up-regulates the activity of DRD3 by chemical activation.
  Evidence (PMID 31160049; Homo sapiens, HEK-293A cell; Ligand-GPCR dataset): Here we systematically quantified ligand-induced interactions between 148 GPCRs and all 11 unique G alpha subunit C-termini. For each receptor, we probed chimeric G alpha subunit activation via a transforming growth factor-alpha (TGF alpha) shedding response in HEK293 cells lacking endogenous Gq/11- and G12/13- signaling.   We defined positive coupling if any member of the subfamily scored LogRAi ≥ -1 and negative coupling if all of the members scored LogRAi < -1 (Figure 3A-B). ROC analysis gives AUC = 0.78 (Figure S4A) when considering high-confidence known coupling data and suggested a threshold of LogRAi ≥ -1.0 for defining true couplings.   The score associated to this interaction has a LogRAi ≥ -1.0.
  Evidence (PMID 1975644; Cricetulus griseus, CHO cell): Molecular cloning and characterization of a novel dopamine receptor (D3) as a target for neuroleptics. A dopamine receptor has been characterized which differs in its pharmacology and signalling system from the D1 or D2 receptor and represents both an autoreceptor and a postsynaptic receptor. Table1. pharmacology of D2 and D3 receptors expressed in CHO cells.
  Evidence (PMID 8301582; Cricetulus griseus, CHO cell): The most selective compound from this group were (+)butaclamol and domperidone which showed 5-fold D3 selectivity. A number of high affinity dopamine receptor agonists, including apomorphine and bromocriptine, also failed to demonstrate selectivity. In contrast, the natural ligand dopamine and the efficacious synthetic agonists quinpirole, (+)4-propyl-9-hydroxynapthoxazine (PHNO), 2-amino-6,7-dihydroxy-1,2,3,4-tetrahydronaphthalene (6,7-ADTN), 7-OH DPAT and N-0434 showed marked apparent human dopamine D3 (hD3) receptor selectivity. In the aminotetralin series, this selectivity was observed preferentially with analogs of the 6,7-rotamer compared with compounds from the 5,6-rotamer series. Functional coupling of the hD3 receptor was investigated in a number of cell lines in which the hD3 receptor was stably expressed, including CHO cells, the neuroblastoma-glioma hybrid cell line NG108-15 and a rat 1 fibroblast cell line.
- quinpirole (chemical) up-regulates the activity of DRD3 by chemical activation.
  Evidence (PMID 7576010; in vitro): D3 receptors have been reported, however, to have affinities nearly 100-fold higher than those of D2 receptors for some agonists, including (+/-)-7-hydroxy-n,n-dipropyl-aminotetralin (7-OH-DPAT) and quinpirole.
- ropinirole (chemical) up-regulates the activity of DRD3 by chemical activation.
  Evidence (PMID 9057850; in vitro): Compound (R)-6, the most active compound, showed dopaminergic D2 activity and also had affinity for the 5HT1A serotonin receptor subtype. Its dopaminergic activity was more selective for the D2 receptor subtype (259-fold D2/D3 selectivity) than propylamine analogue (R)-2 (14-fold selectivity) or other dopaminergic standards (e.g., pergolide, lisuride, bromocriptine, and ropinirole, 1.0-, 3.4-, 8.7-, and 2.6-fold selectivities, respectively)
- (S)-(-)-sulpiride (chemical) down-regulates the activity of DRD3 by chemical inhibition.
  Evidence (PMID 8301582; Cricetulus griseus): The most selective compound from this group were (+)butaclamol and domperidone which showed 5-fold D3 selectivity. A number of high affinity dopamine receptor agonists, including apomorphine and bromocriptine, also failed to demonstrate selectivity. In contrast, the natural ligand dopamine and the efficacious synthetic agonists quinpirole, (+)4-propyl-9-hydroxynapthoxazine (PHNO), 2-amino-6,7-dihydroxy-1,2,3,4-tetrahydronaphthalene (6,7-ADTN), 7-OH DPAT and N-0434 showed marked apparent human dopamine D3 (hD3) receptor selectivity. In the aminotetralin series, this selectivity was observed preferentially with analogs of the 6,7-rotamer compared with compounds from the 5,6-rotamer series. Functional coupling of the hD3 receptor was investigated in a number of cell lines in which the hD3 receptor was stably expressed, including CHO cells, the neuroblastoma-glioma hybrid cell line NG108-15 and a rat 1 fibroblast cell line.
- 2-[4-[3-[2-(trifluoromethyl)-9-thioxanthenylidene]propyl]-1-piperazinyl]ethanol (chemical) down-regulates the activity of DRD3 by chemical inhibition.
  Evidence (PMID 8301582; Cricetulus griseus, CHO cell): The most selective compound from this group were (+)butaclamol and domperidone which showed 5-fold D3 selectivity. A number of high affinity dopamine receptor agonists, including apomorphine and bromocriptine, also failed to demonstrate selectivity. In contrast, the natural ligand dopamine and the efficacious synthetic agonists quinpirole, (+)4-propyl-9-hydroxynapthoxazine (PHNO), 2-amino-6,7-dihydroxy-1,2,3,4-tetrahydronaphthalene (6,7-ADTN), 7-OH DPAT and N-0434 showed marked apparent human dopamine D3 (hD3) receptor selectivity. In the aminotetralin series, this selectivity was observed preferentially with analogs of the 6,7-rotamer compared with compounds from the 5,6-rotamer series. Functional coupling of the hD3 receptor was investigated in a number of cell lines in which the hD3 receptor was stably expressed, including CHO cells, the neuroblastoma-glioma hybrid cell line NG108-15 and a rat 1 fibroblast cell line.
- 3-phenanthryl hydrogen sulfate (chemical) down-regulates the activity of DRD3 by chemical inhibition.
  Evidence (PMID 7576010; in vitro): The affinities of D2 receptors for agonists and antagonists were compared for receptors labeled with [1251]-7-OHPIPAT and with [*251]-NCQ-298 under conditions that promote, respectively, coupling or uncoupling of receptors to G proteins. Table 1.
- LSM-20934 (chemical) down-regulates the activity of DRD3 by chemical inhibition.
  Evidence (PMID 8301582; Cricetulus griseus): The most selective compound from this group were (+)butaclamol and domperidone which showed 5-fold D3 selectivity. A number of high affinity dopamine receptor agonists, including apomorphine and bromocriptine, also failed to demonstrate selectivity. In contrast, the natural ligand dopamine and the efficacious synthetic agonists quinpirole, (+)4-propyl-9-hydroxynapthoxazine (PHNO), 2-amino-6,7-dihydroxy-1,2,3,4-tetrahydronaphthalene (6,7-ADTN), 7-OH DPAT and N-0434 showed marked apparent human dopamine D3 (hD3) receptor selectivity. In the aminotetralin series, this selectivity was observed preferentially with analogs of the 6,7-rotamer compared with compounds from the 5,6-rotamer series. Functional coupling of the hD3 receptor was investigated in a number of cell lines in which the hD3 receptor was stably expressed, including CHO cells, the neuroblastoma-glioma hybrid cell line NG108-15 and a rat 1 fibroblast cell line.
- amisulpride (chemical) down-regulates the activity of DRD3 by chemical inhibition.
  Evidence (PMID 1975644; Cricetulus griseus, CHO cell): Molecular cloning and characterization of a novel dopamine receptor (D3) as a target for neuroleptics. A dopamine receptor has been characterized which differs in its pharmacology and signalling system from the D1 or D2 receptor and represents both an autoreceptor and a postsynaptic receptor. Table1. pharmacology of D2 and D3 receptors expressed in CHO cells.
- chlorpromazine (chemical) down-regulates the activity of DRD3 by chemical inhibition.
  Evidence (PMID 1975644; Cricetulus griseus, CHO cell): Molecular cloning and characterization of a novel dopamine receptor (D3) as a target for neuroleptics. A dopamine receptor has been characterized which differs in its pharmacology and signalling system from the D1 or D2 receptor and represents both an autoreceptor and a postsynaptic receptor. Table1. pharmacology of D2 and D3 receptors expressed in CHO cells.
- cis-(z)-Flupenthixol (chemical) down-regulates the activity of DRD3 by chemical inhibition.
  Evidence (PMID 8301582; Cricetulus griseus, CHO cell): The most selective compound from this group were (+)butaclamol and domperidone which showed 5-fold D3 selectivity. A number of high affinity dopamine receptor agonists, including apomorphine and bromocriptine, also failed to demonstrate selectivity. In contrast, the natural ligand dopamine and the efficacious synthetic agonists quinpirole, (+)4-propyl-9-hydroxynapthoxazine (PHNO), 2-amino-6,7-dihydroxy-1,2,3,4-tetrahydronaphthalene (6,7-ADTN), 7-OH DPAT and N-0434 showed marked apparent human dopamine D3 (hD3) receptor selectivity. In the aminotetralin series, this selectivity was observed preferentially with analogs of the 6,7-rotamer compared with compounds from the 5,6-rotamer series. Functional coupling of the hD3 receptor was investigated in a number of cell lines in which the hD3 receptor was stably expressed, including CHO cells, the neuroblastoma-glioma hybrid cell line NG108-15 and a rat 1 fibroblast cell line.
- clozapine (chemical) down-regulates the activity of DRD3 by chemical inhibition.
  Evidence (PMID 1975644; Cricetulus griseus, CHO cell): Molecular cloning and characterization of a novel dopamine receptor (D3) as a target for neuroleptics. A dopamine receptor has been characterized which differs in its pharmacology and signalling system from the D1 or D2 receptor and represents both an autoreceptor and a postsynaptic receptor. Table1. pharmacology of D2 and D3 receptors expressed in CHO cells.
- domperidone (chemical) down-regulates the activity of DRD3 by chemical inhibition.
  Evidence (PMID 8301582; Cricetulus griseus, CHO cell): The most selective compound from this group were (+)butaclamol and domperidone which showed 5-fold D3 selectivity. A number of high affinity dopamine receptor agonists, including apomorphine and bromocriptine, also failed to demonstrate selectivity. In contrast, the natural ligand dopamine and the efficacious synthetic agonists quinpirole, (+)4-propyl-9-hydroxynapthoxazine (PHNO), 2-amino-6,7-dihydroxy-1,2,3,4-tetrahydronaphthalene (6,7-ADTN), 7-OH DPAT and N-0434 showed marked apparent human dopamine D3 (hD3) receptor selectivity. In the aminotetralin series, this selectivity was observed preferentially with analogs of the 6,7-rotamer compared with compounds from the 5,6-rotamer series. Functional coupling of the hD3 receptor was investigated in a number of cell lines in which the hD3 receptor was stably expressed, including CHO cells, the neuroblastoma-glioma hybrid cell line NG108-15 and a rat 1 fibroblast cell line.
  Evidence (PMID 1975644; Cricetulus griseus, CHO cell): Molecular cloning and characterization of a novel dopamine receptor (D3) as a target for neuroleptics. A dopamine receptor has been characterized which differs in its pharmacology and signalling system from the D1 or D2 receptor and represents both an autoreceptor and a postsynaptic receptor. Table1. pharmacology of D2 and D3 receptors expressed in CHO cells.
- haloperidol (chemical) down-regulates the activity of DRD3 by chemical inhibition.
  Evidence (PMID 1975644; Cricetulus griseus, CHO cell): Molecular cloning and characterization of a novel dopamine receptor (D3) as a target for neuroleptics. A dopamine receptor has been characterized which differs in its pharmacology and signalling system from the D1 or D2 receptor and represents both an autoreceptor and a postsynaptic receptor. Table1. pharmacology of D2 and D3 receptors expressed in CHO cells.
- pimozide (chemical) down-regulates the activity of DRD3 by chemical inhibition.
  Evidence (PMID 8301582; Cricetulus griseus, CHO cell): The most selective compound from this group were (+)butaclamol and domperidone which showed 5-fold D3 selectivity. A number of high affinity dopamine receptor agonists, including apomorphine and bromocriptine, also failed to demonstrate selectivity. In contrast, the natural ligand dopamine and the efficacious synthetic agonists quinpirole, (+)4-propyl-9-hydroxynapthoxazine (PHNO), 2-amino-6,7-dihydroxy-1,2,3,4-tetrahydronaphthalene (6,7-ADTN), 7-OH DPAT and N-0434 showed marked apparent human dopamine D3 (hD3) receptor selectivity. In the aminotetralin series, this selectivity was observed preferentially with analogs of the 6,7-rotamer compared with compounds from the 5,6-rotamer series. Functional coupling of the hD3 receptor was investigated in a number of cell lines in which the hD3 receptor was stably expressed, including CHO cells, the neuroblastoma-glioma hybrid cell line NG108-15 and a rat 1 fibroblast cell line.
  Evidence (PMID 1975644; Cricetulus griseus, CHO cell): Molecular cloning and characterization of a novel dopamine receptor (D3) as a target for neuroleptics. A dopamine receptor has been characterized which differs in its pharmacology and signalling system from the D1 or D2 receptor and represents both an autoreceptor and a postsynaptic receptor. Table1. pharmacology of D2 and D3 receptors expressed in CHO cells.
- sertindole (chemical) down-regulates the activity of DRD3 by chemical inhibition.
  Evidence (PMID 8935801; Chlorocebus aethiops): Risperidone and its active metabolite 9-OH-risperidone were compared to reference antipsychotic drugs (haloperidol, pipamperone, fluspirilene, clozapine, zotepine) and compounds under development (olanzapine, seroquel, sertindole, ORG-5222, ziprasidone) for in vitro binding to neurotransmitter receptors in brain tissue and on membranes of recombinant cells expressing cloned human receptors and for in vivo occupancy of neurotransmitter receptors in rat and guinea-pig brain following acute treatment (2 h., s.c.). The binding affinities of the compounds for various neurotransmitter receptors were measured using membrane preparations of animal brain regions and of recombinant cells expressing cloned, mostly human receptors. Receptors, tissues and cells are indicated in Table I; results are shown in Table 4A-B.
- sulpiride (chemical) down-regulates the activity of DRD3 by chemical inhibition.
  Evidence (PMID 7576010; in vitro): The affinities of D2 receptors for agonists and antagonists were compared for receptors labeled with [1251]-7-OHPIPAT and with [*251]-NCQ-298 under conditions that promote, respectively, coupling or uncoupling of receptors to G proteins. Table 1. When receptors were labeled with [lzs1]-NCQ-298, D2 and D3 receptors displayed similar potencies for sulpiride, a D2 receptor antagonist (Figure 3A, Table I).
- zotepine (chemical) down-regulates the activity of DRD3 by chemical inhibition.
  Evidence (PMID 8935801; Chlorocebus aethiops): Risperidone and its active metabolite 9-OH-risperidone were compared to reference antipsychotic drugs (haloperidol, pipamperone, fluspirilene, clozapine, zotepine) and compounds under development (olanzapine, seroquel, sertindole, ORG-5222, ziprasidone) for in vitro binding to neurotransmitter receptors in brain tissue and on membranes of recombinant cells expressing cloned human receptors and for in vivo occupancy of neurotransmitter receptors in rat and guinea-pig brain following acute treatment (2 h., s.c.). The binding affinities of the compounds for various neurotransmitter receptors were measured using membrane preparations of animal brain regions and of recombinant cells expressing cloned, mostly human receptors. Receptors, tissues and cells are indicated in Table I; results are shown in Table 4A-B.